Gucy1a1 (MGI:MGI:1926562)
Organism: Mus musculus
Type: Gene Ontology causal activity model

Annotated activities:
- Gucy1a1 acts causally upstream of or within positive regulation of nitric oxide-cGMP mediated signal transduction [mutant phenotype: PMID 16614755]
- Gucy1a1 acts causally upstream of or within regulation of blood pressure [mutant phenotype: PMID 16614755]
- Gucy1a1 acts causally upstream of or within cGMP biosynthetic process [mutant phenotype: PMID 16614755]
- Gucy1a1 acts causally upstream of or within relaxation of vascular associated smooth muscle [mutant phenotype: PMID 16614755]